Pyrethrins
Anopheles gambiae, Comparative Toxicogenomics Database, MeSH D011722

Interactions in context:
- GSTE2 protein affects the susceptibility to Pyrethrins (PMID 15753317)
